# Innate immune: Complement
Organism: Homo sapiens
Source: ICELLNET v2

Ligand -> receptor pairs (+ joins subunits):
- C3 -> ITGB2+ITGAX (PMID 4062888)
- C3 -> ITGB2+ITGAM (PMID 4062888)
- C3 -> C3AR1 (PMID 8702752)
- RPS19 -> C5AR1 (PMID 11107061, 11733378)
- C3 -> CR1 (PMID 9988761, 2551147)
- C3 -> CR2 (PMID 6230668)
- FCER2 -> CR2 (PMID 16172256)
- C1QA -> CSPG4 (PMID 9013976)
- C3 -> NRP1 (PMID 31572401)
- C4A -> NRP1 (PMID 31572401)

Ligand-side genes: C1QA (Complement C1q subcomponent subunit A); C3 (Complement C3); C4A (Complement C4-A); FCER2 (Low affinity immunoglobulin epsilon Fc receptor); RPS19 (Small ribosomal subunit protein eS19)
Receptor genes: C3AR1 (C3a anaphylatoxin chemotactic receptor); C5AR1 (C5a anaphylatoxin chemotactic receptor 1); CR1 (Complement receptor type 1); CR2 (Complement receptor type 2); CSPG4 (Chondroitin sulfate proteoglycan 4); ITGAM (Integrin alpha-M); ITGAX (Integrin alpha-X); ITGB2 (Integrin beta-2); NRP1 (Neuropilin-1)